Anatoxin a(s)
KEGG compound C19998
Also called: Anatoxin-A(S); Guanitoxin; Phosphoric acid, mono[(5S)-2-amino-5-[(dimethylamino)methyl]-4,5-dihydro-1H-imidazol-1-yl] monomethyl ester

Properties
- Formula: C7H17N4O4P
- Exact mass: 252.0987
- Mol weight: 252.21

Pathways
- Biosynthesis of various other secondary metabolites (map00997)
- Metabolic pathways (map01100)
- Biosynthesis of secondary metabolites (map01110)

Classification
- Natural toxins > Cyanotoxins > Alkaloids > Anatoxins

Cross-references
- CAS: 103170-78-1
- PubChem: 135626464
